A KEGG ortholog group

[Pathways]
- Two-component system (map02020)
- Bacterial chemotaxis (map02030)

[Functional classification]
- KEGG Orthology (KO) > Brite Hierarchies > Protein families: signaling and cellular processes > Bacterial motility proteins
- Bacterial motility proteins > Flagellar system > Chemotaxis proteins > MCPs

The ortholog described above: methyl-accepting chemotaxis protein I, serine sensor receptor
KEGG ortholog K05874
Symbol: tsr

[Genes in model organisms]
- Escherichia coli K-12 MG1655: tsr

[Cross-references]
- COG: COG0840

[References]
- Tajima H et al. Ligand specificity determined by differentially arranged common ligand-binding residues in bacterial amino acid chemoreceptors Tsr and Tar. J Biol Chem 286:42200-10 (2011) doi:10.1074/jbc.M111.221887
